Generation of free radicals in aging and Parkinson’s disease (PD)
The Role of Free Radicals in the Aging Brain and Parkinson’s Disease: Convergence and Parallelism. Hemant Kumar, et al. Int J Mol Sci. 2012;13(8):10478-10504. PMC3431873, F2

Generation of free radicals in aging and Parkinson’s disease (PD). A major source of free radicals is mitochondria (mt), mitochondrial complex inhibition either by toxins or aging hampers the mitochondrial respiratory chain, which causes incomplete oxygen reduction, thereby generate reactive species including deleterious superoxide anion (O2−) which is converted to hydrogen peroxide (H2O2) and then finally to hydroxyl radical (·OH) through the Fenton reaction which involves Fe2+ or Cu2+ (not shown). ·OH is a potent inducer of membrane lipid peroxidation. Oxyradicals can also be generated in response to calcium influx. Nitric oxide (NO) interacts with O2− to form peroxynitrite (NO3−), Reactive oxygen species (ROS) and reactive nitrogen species (RNS) contribute to oxidative and nitrosative stress, respectively, which finally causes neurodegeneration. Mitochondrial activity is lost or mitochondrial DNA is damaged during aging, which could lead to generation of ROS. Cytoprotective pathways are activated with the generation of free radicals. Activation of the Nrf2 pathway provides protection by regulating redox balance, whereas the NF-κB pathway causes increased cytokine release which is included in positive feedback to initiate the inflammatory cascade and also through influx of calcium ions inside the extracellular space.
